FASN (Homo sapiens): relations recorded in Comparative Toxicogenomics Database
Gene-to-gene relations here were derived automatically, often by joining two papers through a shared chemical. They need not mean that one gene acts on the other.

FASN catalyses a step that precedes the step catalysed by AGT [PMID 16003179, 18482975, 26670611]; CD36 [PMID 18723500, 25745068]; F2 [PMID 2030746, 26670611, 35288162]; GJA1 [PMID 17687502, 26670611]; GLS [PMID 18723500, 31040181]; INS [PMID 26670611]; LPL [PMID 15910848, 18482975, 26670611]; OAS1 [PMID 15732009, 26670611]; PANX1 [PMID 19213873, 26670611]; PPARD [PMID 18482975, 26670611, 29289645]; SLC27A2 [PMID 2669958, 7567999, 9759482, 9784915, 10198260, 10479480 and 20 more]; SLC27A5 [PMID 2669958, 7567999, 10479480, 10749848, 11756679, 11980911 and 8 more].
FASN changes the state of CCK [PMID 26670611]; GCG [PMID 838844, 26670611]; GH1 [PMID 838844, 1890151, 26670611]; GHRL [PMID 15998659, 18482975, 26670611]; NFKB1 [PMID 9973483, 26670611]; PARP1 [PMID 18281512]; PCSK9 [PMID 18723500, 32739470]; PLAT [PMID 11107162, 26670611]; PPY [PMID 15998659, 18482975, 26670611]; PYY [PMID 15998659, 18482975, 26670611]; RELA [PMID 9973483, 26670611]; SERPINE1 [PMID 11107162, 26670611]; TP53 [PMID 25195822, 26670611].
FASN controls expression of ACACA; ADIPOQ; RETN; UCP1.
FASN controls production of ATP [PMID 26670611]; PHOSPHOCHOLINE; ceramide [PMID 26670611]; diglyceride [PMID 26670611]; fatty acid [PMID 18723500]; triglyceride [PMID 18482975, 26670611].
FASN has its expression controlled by AKT1; BRAF [PMID 29950559]; CEBPA [PMID 30776459]; EPAS1 [PMID 24503013]; FGF2 [PMID 37664457]; HIF1A [PMID 24503013, 29476730]; IGF1; INS [PMID 19724016, 24648896, 26200599, 33476690, 33836827]; MET; MIR192 [PMID 28483554]; MIR26A1 [PMID 30402207]; NAT10 [PMID 35877022]; NLRP3 [PMID 36423729]; NOG [PMID 27188386]; NR1H3 [PMID 7567999, 9630215, 11790787, 12923232, 17522048, 17684114 and 2 more]; NR1H4 [PMID 27939985]; NR3C1 [PMID 30776459]; PPARG; PRKAA2 [PMID 18482975]; SIRT1 [PMID 18482975]; SREBF1 [PMID 7567999, 9630215, 11790787, 12923232, 17522048, 17684114 and 2 more]; TF [PMID 33476690]; TP53 [PMID 26512780].
FASN has its state changed by AQP7 [PMID 11972053, 32406909]; AQP9 [PMID 11972053, 19341753, 32406909]; AS3MT [PMID 28537708, 32406909]; CTSL [PMID 23968587, 32406909]; FLOT1 [PMID 22669515, 25895662]; FLOT2 [PMID 22669515, 25895662]; GSTO1 [PMID 16930657, 32406909]; OGA; PNP [PMID 12928150, 19248796, 32406909]; SLCO1B1 [PMID 16479312, 32406909].
FASN is affected by (+)-pinoresinol [PMID 31610126]; (-)-epigallocatechin 3-gallate [PMID 16988119, 20816778]; 1,3-dichloropropan-2-ol [PMID 24333398, 29305303]; 1-chloro-2,4-dinitrobenzene; 1-naphthyl isothiocyanate [PMID 27344345]; 17beta-estradiol [PMID 20106945, 23019147, 26164745, 31352104]; 17beta-hydroxy-17-methylestra-4,9,11-trien-3-one [PMID 17152098, 17220478]; 17beta-hydroxy-5alpha-androstan-3-one [PMID 16990341, 29458080, 29581250]; 2,2',4,4'-Tetrabromodiphenyl ether [PMID 31675489]; 2,3,7,8-tetrachlorodibenzodioxine [PMID 16548065, 31225620, 31511937]; 2-palmitoylglycerol [PMID 37199045]; 3,3',5,5'-tetrabromobisphenol A [PMID 35734227]; 3,3',5-triiodo-L-thyronine [PMID 33476690]; 3-isobutyl-1-methyl-7H-xanthine [PMID 26200599, 33476690, 33836827]; 4-phenylbutyric acid [PMID 36670177]; 8'-apo-beta,psi-caroten-8'-al [PMID 17034753]; 9-cis-retinoic acid [PMID 15982314]; Arsenic [PMID 25304211, 33736254]; Arsenic Trioxide [PMID 25419056]; Bardoxolone methyl [PMID 20372807]; Benzyl parahydroxybenzoate [PMID 22956630]; Bisphenol B [PMID 34186270]; Butylparaben [PMID 22956630]; Chitosamine [PMID 22096489]; Copper [PMID 20931265, 20971185].
FASN is affected by DDE [PMID 26200599, 27203212, 28397872, 38092172]; Di-n-hexyl phthalate [PMID 33043605]; Docetaxel [PMID 26512780]; FR900359 [PMID 37730182]; GW 3965 [PMID 31437187, 32123961]; GW 4064 [PMID 30611723]; GW 6471 [PMID 33508418]; GW 7647 [PMID 30611723, 31437187]; Ganoderic acid A [PMID 29852127]; Glucosamine [PMID 22096489]; Glucose [PMID 18482975, 19724016, 23647015]; Gold [PMID 36057382]; LY294002 [PMID 30205135]; Lactic Acid [PMID 30851411]; Lipstatin; Mitotane [PMID 31312845]; Monobutylphthalate [PMID 34273429]; N(alpha)-methyl-L-tryptophan [PMID 31054353]; N-Phenylmaleimide [PMID 27507602]; N-methyl-N'-nitro-N-nitrosoguanidine [PMID 12634122]; Niacin [PMID 19131065]; Nicotinic acid [PMID 19131065]; Norethynodrel [PMID 15870863]; O-methyleugenol [PMID 32234424]; Resveratrol [PMID 16626303, 18755807, 18930334, 20878097, 23651738, 24722352 and 4 more].
FASN is affected by Rosiglitazone [PMID 16806087, 17148569, 21515302, 23322813, 26670611, 29127035 and 3 more]; Rosmarinic Acid [PMID 33476690]; S-allylcysteine [PMID 23465592]; Selenium [PMID 19022953, 19244175]; Tetrachlorobisphenol A [PMID 35734227]; Valilactone [PMID 16986934, 18710210]; Vitamin D metabolite [PMID 33836827]; acadesine [PMID 33508418]; acrolein [PMID 32699268]; acrylamide [PMID 28959563, 32763439, 34896238]; all-trans-4-oxoretinoic acid [PMID 15982314]; all-trans-retinoic acid [PMID 15982314, 23724009]; alliin [PMID 29305303]; allopurinol [PMID 23647015]; alpha-pinene [PMID 32699268]; amiodarone [PMID 29248575]; antimycin A [PMID 33512557]; arsenite(3-) [PMID 32406909]; artenimol [PMID 27939985]; atorvastatin [PMID 11728391, 12056585]; atrazine [PMID 22378314]; avobenzone [PMID 31016361]; azoxystrobin [PMID 33512557]; bathocuproine disulfonic acid [PMID 24170205]; benzene [PMID 19162166].
FASN is affected by benzo[a]pyrene [PMID 16269432, 17690111, 19770486, 32234424, 32717239]; benzo[b]fluoranthene [PMID 17690111]; beta-hexachlorocyclohexane [PMID 27203212, 28397872]; beta-naphthoflavone [PMID 31225620]; betulin [PMID 27378817, 27447558]; bexarotene [PMID 32123961]; bezafibrate [PMID 24534255]; bifenthrin [PMID 29554630]; bisphenol A [PMID 20019905, 21932408, 24793377, 25112833, 25181051, 25748669 and 30 more]; bisphenol F [PMID 31601247, 32763284, 34186270]; brexpiprazole [PMID 37347510]; butyric acid [PMID 34581912]; caffeic acid [PMID 28576465]; caffeine [PMID 35688186]; calcitriol [PMID 12798352]; caryophyllene [PMID 27234712]; cerulenin [PMID 12798352, 15707987, 17283163, 20372807, 20373869, 20805790]; chloropicrin [PMID 26352163]; cisplatin [PMID 21442130, 27392435, 27594783]; clozapine [PMID 16027736, 17052361]; cobalt dichloride [PMID 19320972, 24386269]; colforsin daropate hydrochloride [PMID 30364229]; copper(II) chloride [PMID 34921933]; copper(II) sulfate [PMID 19549813, 23660017, 24854705]; cordycepin [PMID 35732609].
FASN is affected by cortisol [PMID 30776459, 33476690]; crizotinib [PMID 23707608]; cycloheximide [PMID 12798352]; cyclosporin A [PMID 19224547, 20106945, 27344345, 28903485, 34681664]; cyhalothrin [PMID 36529352]; cyproconazole [PMID 29995386]; deguelin [PMID 33512557]; deoxypodophyllotoxin [PMID 30148990]; desferrioxamine B [PMID 34648812]; dexamethasone [PMID 17522070, 22956630, 25047013, 26200599, 33476690, 33836827 and 1 more]; diazinon [PMID 22964155]; dibenz[a,h]anthracene [PMID 17690111]; dibenzo[a,l]pyrene [PMID 16269432]; dibutyl phthalate [PMID 33508418]; dicrotophos [PMID 28302478]; dioxygen [PMID 24205000, 24503013, 26087400, 26516004, 34648812]; dorsomorphin [PMID 27188386, 37142143]; doxorubicin [PMID 17089011]; enzyme inhibitor [PMID 23301498]; ethanol [PMID 12036955, 18620774, 18755807, 20637825, 22413959, 24144995 and 10 more]; ethyl methanesulfonate [PMID 23649840]; etoposide [PMID 17089011]; exendin-4 [PMID 30253173]; farnesol [PMID 30611723]; fatty acid [PMID 24648896, 32739470].
FASN is affected by fenofibrate [PMID 24534255, 32730863]; formaldehyde [PMID 23649840]; fructose [PMID 32730863]; fulvestrant [PMID 15870863, 31601247]; genistein [PMID 22228119, 27181934]; graphene oxide [PMID 33221320]; haloperidol [PMID 16027736]; hexadecanoic acid [PMID 22479612, 26655953, 28073184, 29414781, 31421115, 32730863 and 2 more]; ibuprofen [PMID 18351690]; indometacin [PMID 32535746, 36868495]; isotretinoin [PMID 15982314, 20436886]; ivermectin [PMID 32959892]; kahweol [PMID 30205135]; lead diacetate [PMID 34842334]; lead(0) [PMID 19921347]; leflunomide [PMID 30364229]; lipid [PMID 30140005]; loliolide [PMID 31610126]; lovastatin [PMID 11728391]; metformin [PMID 20956498, 21870829, 28576465, 36529352, 36764371]; methimazole [PMID 29990518, 30047161]; methyl methanesulfonate [PMID 23649840]; mifepristone [PMID 15870863, 34273429]; mono(2-ethylhexyl) phthalate [PMID 23118965]; motexafin gadolinium [PMID 16357179].
FASN is affected by nelfinavir [PMID 21355074]; nickel atom [PMID 12540486, 24768652]; nickel dichloride [PMID 17312168]; nickel sulfate [PMID 16780908]; norethisterone [PMID 15870863]; obeticholic acid [PMID 27939613, 27939985]; oleic acid [PMID 24534255, 30611723, 33508418, 36529352]; orlistat [PMID 15026345, 15138278, 15870086, 16986934, 17012255, 17283163 and 12 more]; ozone [PMID 32699268]; paclitaxel [PMID 30667213, 34648812]; paracetamol [PMID 15084756, 17522070, 21420995, 29067470, 32479839, 33387578]; paraquat [PMID 32680482, 34681664]; paxilline [PMID 32123961]; perfluorobutanesulfonic acid [PMID 30031040, 35337807]; perfluorobutyric acid [PMID 34474067, 35337807, 36251517, 37806615]; perfluorodecanoic acid [PMID 35337807, 36423729]; perfluorododecanoic acid [PMID 35337807]; perfluoroheptanoic acid [PMID 35337807]; perfluorohexanoic acid [PMID 35337807]; perfluorononanoic acid [PMID 32588087]; perfluorooctane-1-sulfonic acid [PMID 19162173, 21723365, 32588087, 36864359]; perfluorooctanesulfonamide [PMID 35337807]; perfluorooctanoic acid [PMID 25092180, 28049043, 30657992, 34252412, 35337807, 36251517 and 1 more]; perfluoroundecanoic acid [PMID 35337807]; pesticide [PMID 27203212].
FASN is affected by pimecrolimus [PMID 29356861]; potassium dichromate [PMID 23718831]; propiconazole [PMID 30989312]; protein kinase inhibitor [PMID 26670611]; quercetin [PMID 17032037, 19207037, 19729006, 20596804, 23647015, 24648896]; raffinose [PMID 29458019]; ribonucleotide; rifampicin [PMID 27806127, 29356861, 34689256]; rotenone [PMID 19013527, 19693701, 28374803, 33512557]; silibinin [PMID 25294820]; silicon dioxide [PMID 25895662]; simvastatin [PMID 11728391, 12056585]; sodium arsenite [PMID 34032870, 37956786]; sulconazole [PMID 31312845]; sulfluramid [PMID 35337807]; sulforaphane [PMID 36670177]; sulindac [PMID 32535746]; sunitinib [PMID 31533062]; tebuconazole [PMID 30989312]; temozolomide [PMID 31758290]; teriflunomide [PMID 30364229]; thimerosal [PMID 27188386]; thiosemicarbazone [PMID 20931265]; titanium dioxide [PMID 30910687]; trametinib [PMID 29950559].
FASN is affected by tributylstannane [PMID 23322813, 28011154]; triclosan [PMID 15707987, 31714634, 34681664, 36122805]; triphenyl phosphate [PMID 28163246, 28934090]; troglitazone [PMID 19022234]; tunicamycin [PMID 22378314, 22414386, 32407927]; ursodeoxycholic acid [PMID 15885361, 24312631]; valproic acid [PMID 15345369, 19136453, 19224547, 21427059, 23179753, 25716160 and 6 more]; vanillic acid [PMID 36764371]; volatile organic compound [PMID 32699268]; vorinostat [PMID 27188386]; zidovudine [PMID 20032539]; zinc acetate [PMID 16357179]; zinc dichloride [PMID 21540303].
FASN is in a complex with G3BP1; NDRG1.